Reaction: L-threonyl-[protein] (MNXM1090235) + N-acetyl-D-glucosamine (MNXM1105935) = 3-O-(N-acetyl-beta-D-glucosaminyl)-L-threonyl-[protein] (MNXM1090445) + H2O (WATER)
Not balanced or not checked.
Compounds:
- L-threonyl-[protein] (MNXM1090235; rheaG:11060)
- N-acetyl-D-glucosamine (MNXM1105935; chebi:506227), C8H15NO6, charge 0, SMILES CC(=O)N[C@H]1C(O)O[C@H](CO)[C@@H](O)[C@@H]1O
- 3-O-(N-acetyl-beta-D-glucosaminyl)-L-threonyl-[protein] (MNXM1090445; rheaG:12252)
- H2O (WATER; mnx:WATER), H2O, charge 0, SMILES [H]O[H]

The same reaction in each source database:
- Rhea: 3-O-(N-acetyl-beta-D-glucosaminyl)-L-threonyl-[protein] + H2O = L-threonyl-[protein] + N-acetyl-D-glucosamine

Names: protein O-GlcNAcase
EC numbers: 3.2.1.169 (protein O-GlcNAcase)
Source identifiers: Rhea 48892
MetaNetX MNXR169301
